Left side:
- (2E,6E)-farnesyl diphosphate [2-trans,6-trans-farnesyl diphosphate(3−)]: CHEBI:175763; formula C15H25O7P2, charge -3; SMILES CC(C)=CCC/C(C)=C/CC/C(C)=C/COP(=O)([O-])OP(=O)([O-])[O-]
Right side:
- (3Z,6E)-alpha-farnesene [(Z,E)-α-farnesene]: CHEBI:39238; formula C15H24, charge 0; SMILES C=C/C(C)=C\C/C=C(\C)CCC=C(C)C
- diphosphate [diphosphate(3−)]: CHEBI:33019; formula HO7P2, charge -3; SMILES O=P([O-])([O-])OP(=O)([O-])O
Reaction SMILES (left to right): CC(C)=CCC/C(C)=C/CC/C(C)=C/COP(=O)([O-])OP(=O)([O-])[O-]>>C=C/C(C)=C\C/C=C(\C)CCC=C(C)C.O=P([O-])([O-])OP(=O)([O-])O
Status: approved, chemically balanced.

Literature: PMID:39424093

These participants make up RHEA:82411: (2E,6E)-farnesyl diphosphate = (3Z,6E)-alpha-farnesene + diphosphate
Cross-references: MetaCyc RXN-8931
